Carotenoid biosynthesis in Flavobacterium sp. (strain P99-3)

Class: Carotenoid biosynthesis

Member: 1-hydroxycarotenoid 3,4-desaturase, gene crtD, UniProt Q7WT72, EC 1.3.99.27
  rhodopin + A = (3E)-3,4-didehydrorhodopin + AH2 [RHEA:30919] PMID:15251462
  1'-hydroxy-gamma-carotene + A = 1'-hydroxytorulene + AH2 [RHEA:59332] PMID:15251462
  1-hydroxy-all-trans-1,2-dihydro-neurosporene + A = demethylspheroidene + AH2 [RHEA:59336] PMID:15251462
  1,1'-dihydroxy-1,1',2,2'-tetrahydroneurosporene + A = 1'-hydroxy-demethylspheroidene + AH2 [RHEA:59340] PMID:15251462
  1,1'-dihydroxy-1,1',2,2'-tetrahydrolycopene + A = 1,1'-dihydroxy-3,4-didehydro-1,2-dihydrolycopene + AH2 [RHEA:59444] PMID:15251462
  Function: Catalyzes the introduction of a C-3,4 double bond into 1'-hydroxy-gamma-carotene and rhodopin (1-hydroxylycopene) to yield 1'-hydroxytorulene and (3E)-3,4-didehydrorhodopin, respectively. Can also 1-hydroxy-all-trans-1,2-dihydro-neurosporene, 1,1'-dihydroxy-1,1',2,2'-tetrahydroneurosporene and 1,1'-dihydroxy-1,1',2,2'-tetrahydrolycopene (PubMed:15251462). Probably involved in the synthesis of myxol, a gamma-carotene derivative (Probable). May use FAD as a proton acceptor (By similarity).
  Evidence for the pathway: experimental (PMID:15251462)
